RHEA:41808: (3R)-hydroxybutanoyl-[ACP] = (2E)-butenoyl-[ACP] + H2O

Left side:
- (3R)-hydroxybutanoyl-[ACP]: GENERIC:9626; reactive part O-(S-3R-hydroxybutanoylpantetheine-4'-phosphoryl)-L-serine residue (CHEBI:78451)
Right side:
- (2E)-butenoyl-[ACP]: GENERIC:9627; reactive part O-(S-2E-butenoylpantetheine-4'-phosphoryl)-L-serine residue (CHEBI:78453)
- H2O [water]: CHEBI:15377; formula H2O, charge 0; SMILES O
Reaction SMILES (left to right): *N[C@@H](COP(=O)([O-])OCC(C)(C)[C@@H](O)C(=O)NCCC(=O)NCCSC(=O)C[C@@H](C)O)C(*)=O>>*N[C@@H](COP(=O)([O-])OCC(C)(C)[C@@H](O)C(=O)NCCC(=O)NCCSC(=O)/C=C/C)C(*)=O.[H]O[H]
Status: approved, chemically balanced.
Gene Ontology function: GO:0019171 (3R)-hydroxyacyl-[acyl-carrier-protein] dehydratase activity
Cross-references: EcoCyc 4.2.1.58-RXN; MetaCyc 4.2.1.58-RXN; KEGG R04954
Specific form of: a (3R)-hydroxyacyl-[ACP] = a (2E)-enoyl-[ACP] + H2O (RHEA:13097)

Enzymes curated in Swiss-Prot (7 proteins, 6 organisms):
- Escherichia coli (strain K12): fabA, 3-hydroxydecanoyl-[acyl-carrier-protein] dehydratase (P0A6Q3; physiological direction left-to-right; experimental; PMID:10629181, PMID:7592873, PMID:8910376); fabZ, 3-hydroxyacyl-[acyl-carrier-protein] dehydratase FabZ (P0A6Q6; physiological direction left-to-right; experimental; PMID:10629181, PMID:8910376)
- Homo sapiens (Human): FASN, Fatty acid synthase (P49327; physiological direction left-to-right; experimental; PMID:7567999, PMID:8962082, PMID:9356448)
- Rattus norvegicus (Rat): Fasn, Fatty acid synthase (P12785; physiological direction left-to-right; experimental; PMID:18096506, PMID:8250834)
- Bos taurus (Bovine): FASN, Fatty acid synthase (Q71SP7; physiological direction left-to-right; curator inference; PMID:16772574)
- Gallus gallus (Chicken): FASN, Fatty acid synthase (P12276; physiological direction left-to-right; curator inference; PMID:3182791, PMID:6654913)
- Mus musculus (Mouse): Fasn, Fatty acid synthase (P19096; physiological direction left-to-right; by similarity)

Literature: PMID:7567999, PMID:9356448, PMID:8910376, PMID:10629181, PMID:8962082, PMID:18096506, PMID:7592873
